Organism: Homo sapiens

Ligands in cell-cell communication lists:
TRH (Pro-thyrotropin-releasing hormone): listed by Baccin 2019 (via LIANA), CellChatDB (via LIANA), CellChatDB v2, CellPhoneDB (via LIANA), CellPhoneDB v5, CellTalkDB, Cellinker (via LIANA), ConnectomeDB2025, EMBRACE (via LIANA), HPMR (via LIANA), LIANA consensus, LRdb, NeuronChatDB, NicheNet v1, NicheNet v2, OmniPath ligrecextra, Pavlicev 2017, Qiao 2014, Ramilowski 2015, connectomeDB2020, iTALK; TRH signalling; secreted signaling; KEGG: hsa04080; ligand-receptor; Neuropeptide; secreted ligand; inferred from the human pair; literature supported; stimulation; PMID 9794253, 2175902, 15117874, 27515033
(-)-Morphine: listed by MetaLinksDB; metabolite binding; score 435
2-Arachidonyl Glycerol ether: listed by MetaLinksDB; metabolite binding; score 205
AGT (Angiotensinogen): listed by NicheNet v1; predicted
ANXA1 (Annexin A1): listed by NicheNet v1; predicted
APP (Amyloid-beta precursor protein): listed by NicheNet v1; predicted
AVP (Vasopressin-neurophysin 2-copeptin): listed by NicheNet v1; predicted
Acetaldehyde: listed by MetaLinksDB; metabolite binding; score 322
Acetylcholine: listed by MetaLinksDB; metabolite activation; score 936
Adenosine: listed by MetaLinksDB; metabolite binding; score 383
Alfentanil: listed by MetaLinksDB; metabolite binding; score 273
Amitriptyline: listed by MetaLinksDB; metabolite binding; score 286
Amoxapine: listed by MetaLinksDB; metabolite binding; score 214
Amphetamine: listed by MetaLinksDB; metabolite binding; score 275
Anandamide: listed by MetaLinksDB; metabolite binding; score 211
CCK (Cholecystokinin): listed by NicheNet v1; predicted
Carvedilol: listed by MetaLinksDB; metabolite binding; score 274
Chlorpromazine: listed by MetaLinksDB; metabolite binding; score 267
Ciprofloxacin: listed by MetaLinksDB; metabolite binding; score 282
Clenbuterol: listed by MetaLinksDB; metabolite binding; score 276
Cyclohexylamine: listed by MetaLinksDB; metabolite binding; score 307
D-Mannose: listed by MetaLinksDB; metabolite binding; score 322
Desipramine: listed by MetaLinksDB; metabolite binding; score 280
Dopamine: listed by MetaLinksDB; metabolite binding; score 274
EDN1 (Endothelin-1): listed by NicheNet v1; predicted
EDN2 (Endothelin-2): listed by NicheNet v1; predicted
EDN3 (Endothelin-3): listed by NicheNet v1; predicted
F2 (Prothrombin): listed by NicheNet v1; predicted
GAST (Gastrin): listed by NicheNet v1; predicted
GCG (Pro-glucagon): listed by NicheNet v1; predicted
GHRL (Appetite-regulating hormone): listed by NicheNet v1; predicted
GNRH1 (Progonadoliberin-1): listed by NicheNet v1; predicted
GRP (Gastrin-releasing peptide): listed by NicheNet v1; predicted
Glycine: listed by MetaLinksDB; metabolite binding; score 283
HCRT (Hypocretin neuropeptide precursor): listed by NicheNet v1; predicted
Histamine: listed by MetaLinksDB; metabolite binding; score 935; metabolite activation
KISS1 (Metastasis-suppressor KiSS-1): listed by NicheNet v1; predicted
KNG1 (Kininogen-1): listed by NicheNet v1; predicted
NMB (Neuromedin-B): listed by NicheNet v1; predicted
NMS (Neuromedin-S): listed by NicheNet v1; predicted
NMU (Neuromedin-U): listed by NicheNet v1; predicted
NPFF (Pro-FMRFamide-related neuropeptide FF): listed by NicheNet v1; predicted
NPS (Neuropeptide S): listed by NicheNet v1; predicted
NTS (Neurotensin/neuromedin N): listed by NicheNet v1; predicted
Norepinephrine: listed by MetaLinksDB; metabolite binding; score 937
Nortriptyline: listed by MetaLinksDB; metabolite binding; score 286
OXT (Oxytocin-neurophysin 1 proprotein): listed by NicheNet v1; predicted
Oxymetazoline: listed by MetaLinksDB; metabolite binding; score 270
PA(16:0/16:0): listed by MetaLinksDB; metabolite binding; score 322
PE(16:0/16:0): listed by MetaLinksDB; metabolite binding; score 322
PMCH (Pro-MCH): listed by NicheNet v1; predicted
PROK1 (Prokineticin-1): listed by NicheNet v1; predicted
PROK2 (Prokineticin-2): listed by NicheNet v1; predicted
Palmitic acid: listed by MetaLinksDB; metabolite binding; score 945; metabolite activation
Polyoxyethylene 40 monostearate: listed by MetaLinksDB; metabolite binding; score 287
Prazosin: listed by MetaLinksDB; metabolite binding; score 366
Prostaglandin E1: listed by MetaLinksDB; metabolite binding; score 271
Prostaglandin E2: listed by MetaLinksDB; metabolite binding; score 928
QRFP (Orexigenic neuropeptide QRFP): listed by NicheNet v1; predicted
Retinal: listed by MetaLinksDB; metabolite binding; score 633
SAA1 (Serum amyloid A-1 protein): listed by NicheNet v1; predicted
Serotonin: listed by MetaLinksDB; metabolite binding; score 928
TAC1 (Protachykinin-1): listed by NicheNet v1; predicted
TAC3 (Tachykinin-3): listed by NicheNet v1; predicted
Tamsulosin: listed by MetaLinksDB; metabolite binding; score 325
Thioproperazine: listed by MetaLinksDB; metabolite binding; score 275
Thromboxane A2: listed by MetaLinksDB; metabolite inhibition; score 921
Thymidine: listed by MetaLinksDB; metabolite binding; score 205
Trazodone: listed by MetaLinksDB; metabolite binding; score 209
Trehalose: listed by MetaLinksDB; metabolite binding; score 376
UTS2 (Urotensin-2): listed by NicheNet v1; predicted
UTS2B (Urotensin-2B): listed by NicheNet v1; predicted
Uridine 5'-diphosphate: listed by MetaLinksDB; metabolite binding; score 917
Valsartan: listed by MetaLinksDB; metabolite binding; score 417; metabolite activation
XCL1 (Lymphotactin): listed by NicheNet v1; predicted
XCL2 (Cytokine SCM-1 beta): listed by NicheNet v1; predicted
beta-Ionone: listed by MetaLinksDB; metabolite binding; score 322

Receptor: TRHR
Protein name: Thyrotropin-releasing hormone receptor